# The Peptide-mediated Lipid Flip-Flop (PLFF) Family (TC 2.B.25)

Transporter Classification Database family. Class 2: Electrochemical Potential-driven Transporters; subclass 2.B: Nonribosomally synthesized porters.

Hydrophobic peptide-accelerated transleaflet lipid movement (flip-flop) is affected by peptide sequence and vesicle composition and properties (LeBarron and London 2016). Peptides with a completely hydrophobic sequence had no effect on flip-flop. While peptides with a somewhat less hydrophobic sequence accelerated flip-flop, the half-time remained slow (hours) with substantial (0.5mol%) peptide in the membranes. It appears that peptide-accelerated lipid flip-flop involves an event that may reflect a rare state of the peptide or lipid bilayer. There is no simple relationship between peptide overall hydrophobicity and flip-flop, and flip-flop is not closely linked to whether the peptides are in a transmembrane or non-transmembrane (interfacial) inserted state. Flip-flop is not associated with peptide-induced pore formation, but peptide-accelerated flip-flop is initially faster in small (highly curved) unilamellar vesicles than in large unilamellar vesicles. Peptide-accelerated flip-flop is affected by lipid composition, being slowed in vesicles with thick bilayers or those containing 30% cholesterol. Interestingly, these factors also slow spontaneous lipid flip-flop in the absence of peptide. Combined with previous studies, the results are consistent with acceleration of lipid flip-flop by peptide-induced thinning of bilayer width (LeBarron and London 2016). There are many peptide phospholipid scramblases, most of which form transmembrane α-helical spanners. Nakao and Nakano 2022 described and discussed 32 such peptides which fell into three classes: (1) Hydrophobic peptides, consisting exclusively of hydrophobic residues such asleucine and alanine in the central parts, but may haveother residues at the two ends of the peptides; they form α-helical transmembrane structures but usually have relatively low scramblase activities. (2) the same but containing one or more hydrophilic residues in the centers of these peptides (these usually have greater scramblase activities). The hydrophilic residues in the central parts of the peptides are often two adjacent residies: XW, where X can be any hydrophilic residue (E, K, R, D, Q, N, H, P, Y, S, T) but the two residues can be separated by a helical turn (2 or 3 residues between them, and (3) hydrphobic peptides showing a mismatch between the width of the phospholipid bilayer and the length of the hydrophobic domain of the peptide, causing a discontinuity in the membrane structure. This third type suggests that membrane defects can play roles in flip-flop promotion by transmembane peptides containing central but adjacent, QW, hydrophilic residues (Nakao and Nakano 2022).